A biochemical reaction

## Equation
Hydrogen + Polysulfide(n) <=> Hydrogen sulfide + Polysulfide(n-1)

## Compounds
- Hydrogen (C00282, H2)
- Hydrogen sulfide (C00283, H2S)
- Polysulfide (C19692, H2Sn)

## Substrate-product pairs
- Hydrogen sulfide / Polysulfide (RC03155)

## Pathways
- Sulfur metabolism (map00920)
- Microbial metabolism in diverse environments (map01120)

The reaction described above: H2:polysulfide oxidoreductase
KEGG reaction R10390

## Enzymes
- 1.97.1.4 [formate-C-acetyltransferase]-activating enzyme (EC 1.12.98.4)

## Orthologs
- sulfhydrogenase subunit alpha (hydA, K17993)
- sulfhydrogenase subunit delta (hydD, K17994)
- sulfhydrogenase subunit gamma (sulfur reductase) (hydG, K17995)
- sulfhydrogenase subunit beta (sulfur reductase) (hydB, K17996)

## Cross-references
- RHEA: 35594
